rhamnetin + S-adenosyl-L-methionine = rhamnacene + S-adenosyl-L-homocysteine + H(+)
Rhea reaction RHEA:73271

Left side:
- rhamnetin [rhamnetin-3-olate]: CHEBI:192706; formula C16H11O7, charge -1; SMILES COc1cc(O)c2c(=O)c([O-])c(-c3ccc(O)c(O)c3)oc2c1
- S-adenosyl-L-methionine [S-adenosyl-L-methionine zwitterion]: CHEBI:59789; formula C15H23N6O5S, charge 1; SMILES C[S+](CC[C@H]([NH3+])C(=O)[O-])C[C@H]1O[C@@H](n2cnc3c(N)ncnc32)[C@H](O)[C@@H]1O
Right side:
- rhamnacene [rhamnacene-3-olate]: CHEBI:192768; formula C17H13O7, charge -1; SMILES COc1cc(O)c2c(=O)c([O-])c(-c3ccc(O)c(OC)c3)oc2c1
- S-adenosyl-L-homocysteine [S-adenosyl-L-homocysteine zwitterion]: CHEBI:57856; formula C14H20N6O5S, charge 0; SMILES Nc1ncnc2c1ncn2[C@@H]1O[C@H](CSCC[C@H]([NH3+])C(=O)[O-])[C@@H](O)[C@H]1O
- H(+) [hydron]: CHEBI:15378; formula H, charge 1; SMILES [H+]
Reaction SMILES (left to right): COC1=CC2=C(C(=O)C([O-])=C(C3=CC(O)=C(O)C=C3)O2)C(O)=C1.C[S+](CC[C@H]([NH3+])C(=O)[O-])C[C@H]1O[C@@H](N2C=NC3=C2N=CN=C3N)[C@H](O)[C@@H]1O>>COC1=CC(O)=C2C(=O)C([O-])=C(C3=CC(OC)=C(O)C=C3)OC2=C1.NC1=NC=NC2=C1N=CN2[C@@H]1O[C@H](CSCC[C@H]([NH3+])C(=O)[O-])[C@@H](O)[C@H]1O.[H+]
Status: approved, chemically balanced.
Gene Ontology function: GO:0102447 rhamnetin 3'-O-methyltransferase activity
Cross-references: MetaCyc RXN-13933
Specific form of: a 3'-hydroxyflavone + S-adenosyl-L-methionine = a 3'-methoxyflavone + S-adenosyl-L-homocysteine + H(+) (RHEA:55332)

Enzymes curated in Swiss-Prot (2 proteins, 2 organisms):
- Mentha piperita (Peppermint) (Mentha aquatica x Mentha spicata): OMT3, Flavonoid 3'-O-methyltransferase 3 (Q6VMV9; physiological direction left-to-right; experimental; PMID:14697269)
- Solanum habrochaites (Wild tomato) (Lycopersicon hirsutum): MOMT1, Myricetin 3'/5'-O-methyltransferase 1 (F2YTN4; physiological direction left-to-right; experimental; PMID:21343428)

Literature: PMID:14697269, PMID:21343428
